ACTN4 (actinin, alpha 4)
Signalling relations curated in SPIKE. Organism: Homo sapiens.

Member of: Actinin (family); focal adhesion (complex)
Upstream: E2F1 activates (+) ACTN4 by transcription regulation. Generated from Curie catalysis cre901 and reaction () [Calzone 2008, PMID 18319725]
Interacts with: CDH1 (Y2H) [PMID 17145710]; CAMK2G (IP) [PMID 16713569]; NEB (IP) [PMID 16713569]; MYOZ1 (IP) [PMID 16189514, 16713569]; COIL (IP) [PMID 16713569]; TRIM3 (IP) [PMID 16713569]; RIPK3 (Y2H) [PMID 14743216, 17145710]; SACS (IP) [PMID 16713569]; USP6NL (IP) [PMID 16713569]; GSN (IP) [PMID 16713569]; GRB2 (Y2H) [PMID 17145710]; ATP6V1B1 (IP) [PMID 16713569]; ADORA2A (IP) [PMID 12837758, 16713569]; YWHAZ [PMID 15161933]; ACTC1 (IP) [PMID 16713569]; MAP3K3 (Y2H) [PMID 14743216, 17145710]; RELA [PMID 18215660]; TJP1 (Y2H) [PMID 16944923, 17145710]; LRRC7 (IP) [PMID 16713569]; ITGB1 (IP) [PMID 16713569]; STAT1 (Y2H) [PMID 20936779]; MYOZ2 (IP) [PMID 16189514, 16713569]; COL17A1 (IP) [PMID 16713569]; PDLIM1 (IP) [PMID 16189514, 16713569]; MAGI1 (IP) [PMID 16713569]
Interacts with: NHERF2 (IP) [PMID 16713569]